MNXR206196: reaction in the MetaNetX namespace

Reaction: acetyl-CoA + 1-O-octadecyl-sn-glycero-3-phosphocholine = PC(18:1(9Z)e/2:0) + CoA
Not balanced or not checked.

The same reaction in each source database:
- VMH PAFS: Acetyl-CoA + 1-alkyl 2-lysoglycerol 3-phosphocholine => Coenzyme A + 1-alkyl 2-acteylglycerol 3-phosphocholine
